conserved hypothetical protein (PA4582)

Organism: Pseudomonas aeruginosa PAO1
Location: Outer Membrane Vesicle

Gene Ontology:
Component: membrane